Relations of Homo sapiens HNRNPA0 in Comparative Toxicogenomics Database, through Pathway Commons
Pathway Commons computed the links between genes from records about chemicals. Many just mean that two genes share a chemical or a treatment in the cited papers.

HNRNPA0 has its expression controlled by FGF2 [PMID 37664457]; PPARG [PMID 35734227].
HNRNPA0 has its state changed by CXCL8 [PMID 25435355, 28238931]; HSPA1A [PMID 25435355, 31730894]; OGA.
HNRNPA0 is affected by 3',5'-cyclic UMP; 3,3',5,5'-tetrabromobisphenol A [PMID 31675489]; Bisphenol B [PMID 34186270]; FR900359 [PMID 37730182]; Lactic Acid [PMID 30851411]; aflatoxin B1 [PMID 28458013]; atrazine [PMID 22378314]; benzo[a]pyrene [PMID 17879257, 21632981, 25435355, 27195522, 27901495]; benzo[a]pyrene diol epoxide I [PMID 19150397]; bis(2-chloroethyl) sulfide [PMID 25102026]; cadmium atom [PMID 24376830]; chloropicrin [PMID 26352163]; cyclosporin A [PMID 25562108]; diethylstilbestrol [PMID 36621641]; doxorubicin [PMID 29803840]; enzyme inhibitor [PMID 23301498]; hydrogen peroxide [PMID 18951874]; ivermectin [PMID 32959892]; lead(0) [PMID 28903495]; leflunomide [PMID 28988120]; quercetin [PMID 15309432]; ribonucleotide; sunitinib [PMID 31533062]; tetracaine [PMID 34822839]; thimerosal [PMID 27188386].
HNRNPA0 is affected by tunicamycin [PMID 22378314]; valproic acid [PMID 15901671, 23179753, 27188386]; vorinostat [PMID 27188386].